SH2D2A
Type: protein
Organism: Homo sapiens
Identifier: Q9NP31
Protein name: SH2 domain-containing protein 2A

Curated causal relations that act on it:
1. DSCAM (Cell adhesion molecule DSCAM) up-regulates the activity of SH2D2A by binding.
  Evidence (PMID 30745319; Homo sapiens, neuron): Our findings now further suggest that STAT3 and the adaptor protein SH2D2A interact with tyrosine‐containing motifs within the DSCAM/L1 ICDs. The SH2 domains of both STAT3 and SH2D2A are known to bind to phosphorylated tyrosine residues in the context of such motifs. Thus, the interactions between DSCAMs and SH2‐domain containing proteins seem to play a central and conserved role in Dscam signaling in the context of dynamic changes of tyrosine‐phosphorylation levels.
2. LCK (Tyrosine-protein kinase Lck) up-regulates the activity of SH2D2A by phosphorylation at Tyr290 (PDEPIAFyAMGRGSP), Tyr280 (PKPSNPIyNEPDEPI), Tyr305 (GEAPSNIyVEVEDEG).
  Evidence (PMID 18541536; Homo sapiens, T-lymphocyte): Here we mapped Lck phosphorylation and interaction sites on TSAd and evaluated their functional importance. The three C-terminal TSAd tyrosines Tyr(280), Tyr(290), and Tyr(305) were phosphorylated by Lck and functioned as docking sites for the Lck Src homology 2 (SH2) domain. Lck binds to TSAd prolines and phosphorylates and interacts with the three C-terminal TSAd tyrosines. We propose that through multivalent interactions with Lck, TSAd diverts Lck from phosphorylating other substrates, thus modulating its functional activity through substrate competition.